Protein Kinase Inhibitors
Mus musculus, Comparative Toxicogenomics Database, MeSH D047428

Protein Kinase Inhibitors results in decreased expression of mRNA:
- Adipoq, Retn, Ucp1 (PMID 26670611)
- Angptl4 (PMID 31053639)
- Ifit1 (PMID 28003376)

Protein Kinase Inhibitors results in decreased secretion of protein:
- Il10, Il12b, Il6, Lcn2 (PMID 28003376)

Protein Kinase Inhibitors results in decreased activity of protein:
- Irak4 (PMID 28003376)
- Ptk2 (PMID 30098273)

Protein Kinase Inhibitors results in increased phosphorylation of protein:
- Mapk1, Mapk3 (PMID 26670611)

Protein Kinase Inhibitors results in decreased phosphorylation of protein:
- Eef2 (PMID 25330770)

Protein Kinase Inhibitors results in decreased expression of protein:
- Fasn (PMID 26670611)

Interactions in context:
- Protein Kinase Inhibitors inhibits the reaction [TRH protein results in increased activity of ACO1 protein] (PMID 10889193)
- [Protein Kinase Inhibitors results in decreased activity of PTK2 protein] inhibits the reaction [IL1B protein results in increased expression of MMP1 mRNA] (PMID 30098273)
- Protein Kinase Inhibitors inhibits the reaction [gardiquimod results in increased expression of IL6 protein] (PMID 28003376)
- Protein Kinase Inhibitors inhibits the reaction [lipoteichoic acid results in increased expression of IL6 protein] (PMID 28003376)
- Protein Kinase Inhibitors inhibits the reaction [TRH protein results in increased activity of IREB2 protein] (PMID 10889193)
- mirdametinib inhibits the reaction [Protein Kinase Inhibitors results in increased phosphorylation of and results in decreased activity of PPARG protein] (PMID 26670611)
- Protein Kinase Inhibitors results in increased phosphorylation of and results in decreased activity of PPARG protein (PMID 26670611)
- Protein Kinase Inhibitors results in decreased phosphorylation of and results in decreased activity of PRKCZ protein (PMID 31053639)

Effects on cell and tissue processes:
- Protein Kinase Inhibitors promotes the reaction [Isoproterenol results in increased cAMP biosynthetic process], in Myocytes, Cardiac, Cells, Cultured (PMID 26670611)
- Protein Kinase Inhibitors results in decreased plasmacytoid dendritic cell differentiation, in Spleen, Dendritic Cells (PMID 28003376)
- Protein Kinase Inhibitors results in decreased positive regulation of apoptotic process, in Myocytes, Cardiac (PMID 26670611)
- Protein Kinase Inhibitors results in increased positive regulation of apoptotic process, in Mammary Glands, Animal, Cells, Cultured (PMID 25330770)
- Protein Kinase Inhibitors promotes the reaction [Doxorubicin results in increased positive regulation of cell death], in Mammary Glands, Animal, Cells, Cultured (PMID 25330770)
- [Protein Kinase Inhibitors results in decreased activity of PTK2B protein] inhibits the reaction [Zinc results in increased positive regulation of cell death], in Microglia, Cells, Cultured (PMID 28322340)
- [Protein Kinase Inhibitors results in decreased activity of PTK2B protein] inhibits the reaction [Zinc results in increased positive regulation of cytosolic calcium ion concentration], in Microglia, Cells, Cultured (PMID 28322340)
- Protein Kinase Inhibitors inhibits the reaction [CpG ODN 2216 results in increased positive regulation of interferon-alpha production], in Kidney (PMID 28003376)
- Protein Kinase Inhibitors inhibits the reaction [gardiquimod results in increased positive regulation of interferon-alpha production], in Kidney (PMID 28003376)
- Protein Kinase Inhibitors results in decreased positive regulation of lipid storage, in Heart (PMID 26670611)
- Protein Kinase Inhibitors results in decreased positive regulation of MyD88-dependent toll-like receptor signaling pathway, in Tissues (PMID 28003376)
- [Prednisolone results in increased positive regulation of response to drug] which results in increased susceptibility to Protein Kinase Inhibitors, in Kidney (PMID 28003376)
- Protein Kinase Inhibitors results in increased positive regulation of response to drug, in Kidney (PMID 28003376)
- [Protein Kinase Inhibitors results in increased positive regulation of response to drug] which results in increased susceptibility to Prednisolone, in Kidney (PMID 28003376)
- Protein Kinase Inhibitors results in decreased response to antineoplastic agent, in Skin (PMID 28003376)
- [Protein Kinase Inhibitors results in decreased response to antineoplastic agent] which results in decreased susceptibility to Imiquimod, in Skin (PMID 28003376)
- Protein Kinase Inhibitors results in decreased toll-like receptor 7 signaling pathway, in Tissues (PMID 28003376)
- Protein Kinase Inhibitors results in decreased toll-like receptor 9 signaling pathway, in Tissues (PMID 28003376)
- Protein Kinase Inhibitors inhibits the reaction [Dexamethasone results in decreased triglyceride homeostasis], in Liver (PMID 31053639)
- Protein Kinase Inhibitors inhibits the reaction [Dexamethasone results in decreased triglyceride homeostasis], in Plasma (PMID 31053639)
- Protein Kinase Inhibitors inhibits the reaction [[Dexamethasone results in decreased triglyceride homeostasis] which results in increased abundance of Triglycerides], in Liver (PMID 31053639)
- Protein Kinase Inhibitors inhibits the reaction [[Dexamethasone results in decreased triglyceride homeostasis] which results in increased abundance of Triglycerides], in Plasma (PMID 31053639)
